References for The Stefin B Pore-forming Protein (Stefin B) Family (TC 1.C.91)

Anderluh, G. and E. Zerovnik. (2012). Pore formation by human stefin B in its native and oligomeric states and the consequent amyloid induced toxicity. Front Mol Neurosci 5: 85.
Rabzelj, S., G. Viero, I. Gutiérrez-Aguirre, V. Turk, M. Dalla Serra, G. Anderluh, and E. Zerovnik. (2008). Interaction with model membranes and pore formation by human stefin B: studying the native and prefibrillar states. FEBS J. 275: 2455-2466.